Relugolix (JAN/USAN/INN)
KEGG drug D10888
Also called: Orgovyx (TN)

[Properties]
  Formula: C29H27F2N7O5S
  Exact mass: 623.1762
  Mol weight: 623.63

[Efficacy]
  Anti-endometriosis, Antineoplastic, Gonadotropin-releasing hormone receptor antagonist

[Diseases]
  prostate cancer

[Targets]
  GNRHR

[Pathways of the targets]
  Neuroactive ligand-receptor interaction (hsa04080)
  GnRH signaling pathway (hsa04912)

[Metabolism]
  Transporter: ABCB1

[Class]
  Transporter substrate
  DG01665  ABCB1 substrate

[Classification]
  Anatomical Therapeutic Chemical (ATC) classification > L ANTINEOPLASTIC AND IMMUNOMODULATING AGENTS > L02 ENDOCRINE THERAPY > L02B HORMONE ANTAGONISTS AND RELATED AGENTS > L02BX Other hormone antagonists and related agents > L02BX04 Relugolix
  USP drug classification > Antineoplastics > Antineoplastics, Other > Antineoplastics, Miscellaneous > Relugolix
  Therapeutic category of drugs in Japan > 2  Agents affecting individual organs > 24  Hormones > 249  Miscellaneous > 2499  Others
  Drug groups > Transporter substrate > DG01665  ABCB1 substrate
  Target-based classification of drugs > G Protein-coupled receptors > Rhodopsin family > Gonadotropin-releasing hormone > GNRHR
  New drug approvals in the USA [br08319.html] > New molecular entities and new therapeutic biological products
  New drug approvals in Europe [br08329.html] > European public assessment reports (EPAR) authorised medicine
  New drug approvals in Japan [br08318.html] > Drugs with new active ingredients
  New drug approvals in the USA, Europe and Japan [br08328.html] > Approval dates by FDA, EMA and PMDA
  Drug metabolizing enzymes and transporters [br08309.html] > Drug transporters

[Comment]
  Treatment of prostate cancer, endometriosis, and uterine fibroids
  Therapeutic category: 2499
  ATC code: L02BX04
  Product: D10888<JP/US>
  Product (mixture): D12226<US>

[Cross-references]
  CAS: 737789-87-6
  PubChem: 336445206
